copper histidine
Rattus norvegicus, Comparative Toxicogenomics Database, MeSH C098468

Copper histidine results in increased activity of protein:
- Nfkb1, Rela (PMID 16987042)

Copper histidine results in increased expression of mRNA:
- Nos2, Ptgs2 (PMID 16987042)

Copper histidine results in increased expression of protein:
- Tnf (PMID 16987042)

Interactions in context:
- tempol inhibits the reaction [copper histidine results in increased activity of NFKB1 protein] (PMID 16987042)
- tempol inhibits the reaction [copper histidine results in increased expression of NOS2 protein] (PMID 16987042)
- tempol inhibits the reaction [copper histidine results in increased expression of PTGS2 mRNA] (PMID 16987042)
- tempol inhibits the reaction [copper histidine results in increased activity of RELA protein] (PMID 16987042)
- copper histidine inhibits the reaction [SLC31A1 protein results in increased import of Oxaliplatin] (PMID 23556474)
- SLC31A1 protein results in increased import of copper histidine (PMID 23556474)
- tempol inhibits the reaction [copper histidine results in increased expression of TNF protein] (PMID 16987042)

Effects on cell and tissue processes:
- SLC31A1 protein promotes the reaction [copper histidine results in increased positive regulation of cell death], in HEK293 Cells (PMID 23556474)
